D-glucarate degradation in Oceanobacillus iheyensis (strain DSM 14371 / CIP 107618 / JCM 11309 / KCTC 3954 / HTE831)

Class: Carbohydrate acid metabolism

Sub-pathway: 2,5-dioxopentanoate from D-glucarate
Step 2 of 2: Probable 5-dehydro-4-deoxyglucarate dehydratase, gene OB2841, UniProt Q8EMK1, EC 4.2.1.41
  5-dehydro-4-deoxy-D-glucarate + H(+) = 2,5-dioxopentanoate + CO2 + H2O [RHEA:24608]
  Evidence for the pathway: by sequence model
